Possible Homo sapiens genes, matched automatically to the figure's text: HK2, HK3

Caption: Model of the two-component signal transduction pathways in Arabidopsis. The cytokinin signal is perceived by multiple His protein kinases at the plasma membrane. Upon perception of the cytokinin signal, His protein kinases initiate a signaling cascade via the phosphorelay that results in the nuclear translocation of AHPs (). Activated AHPs may interact with sequestered ARRs or ARR complexes, transfer the phosphate to the receiver domain of its cognate B-type ARR, releasing these activation-type ARRs from putative repressors in the nucleus. The dephosphorylated AHP shuttles back to the cytosol, where it can be rephosphorylated. The liberated ARRs bind to multiple cis elements in the promoter of target genes. The activation of the repressor-type ARRs as primary cytokinin response genes provides a negative feedback mechanism. In addition to the CTR1 signaling pathway, additional ethylene signaling pathways could be mediated by two-component components (). Red light and cytokinin signaling is converged at ARR4. ARR4 stabilizes the active form of PHYB by inhibiting dark reversion (). Stress and Glc may also modulate two-component signaling (; F. Rolland and J. Sheen, unpublished data). RD, Response domain; BD, DNA binding domain; AD, transactivation domain; PM, plasma membrane; N, nucleus; R, putative repressor; FR, far-red light.
Paper: Two-Component Signal Transduction Pathways in Arabidopsis. Ildoo Hwang, et al. Plant Physiol. 2002 Jun;129(2):500-515. PMC161668, F9
Pathway figure: Model of the two-component signal transduction pathways in Arabidopsis
